Co-Expression Analysis of microRNAs and Proteins in Brain of Alzheimer’s Disease Patients
Co-Expression Analysis of microRNAs and Proteins in Brain of Alzheimer’s Disease Patients. Callum N. Watson, et al. Cells. 2022 Jan;11(1):163. PMC8750061, F5

DE-miRNA pathway studio analyses in Braak III-IV and Braak V-VI. The pathological processes triggered by Braak III-IV DE-miRNA (panel A) and Braak V-VI DE-miRNA (panel C). The related pathways of Braak III-IV DE-miRNA (panel B) and Braak V-VI DE-miRNA (panel D).

Possible Homo sapiens genes, matched automatically to the figure's text: HSPB1, CAT, MIR221, MIR222, MIR204, MIR494, MIR542, MID1
